MNXR178931: TRANS-RXNAVI-26524.ce.brachyexp.KDO2-LIPID-A_KDO2-LIPID-A

Reaction: PMF [side 1] + alpha-Kdo-(2->4)-alpha-Kdo-(2->6)-lipid A (E. coli) [side 1] = PMF [side 2] + alpha-Kdo-(2->4)-alpha-Kdo-(2->6)-lipid A (E. coli) [side 2]
Mass and charge balanced. Transport between compartments.
Compounds:
- PMF (MNXM01; mnx:PMF), H, charge 1, SMILES [H+]
- alpha-Kdo-(2->4)-alpha-Kdo-(2->6)-lipid A (E. coli) (MNXM730505; chebi:58540), C110H196N2O39P2, charge -6, SMILES CCCCCCCCCCCCCC(=O)O[C@H](CCCCCCCCCCC)CC(=O)O[C@@H]1[C@@H](NC(=O)C[C@@H](CCCCCCCCCCC)OC(=O)CCCCCCCCCCC)[C@H](OC[C@H]2O[C@H](OP(=O)([O-])[O-])[C@H](NC(=O)C[C@H](O)CCCCCCCCCCC)[C@@H](OC(=O)C[C@H](O)CCCCCCCCCCC)[C@@H]2O)O[C@H](CO[C@]2(C(=O)[O-])C[C@@H](O[C@]3(C(=O)[O-])C[C@@H](O)[C@@H](O)[C@@H]([C@H](O)CO)O3)[C@@H](O)[C@@H]([C@H](O)CO)O2)[C@H]1OP(=O)([O-])[O-]

The same reaction in each source database:
- ModelSEED rxn29646 (TRANS-RXNAVI-26524.ce.brachyexp.KDO2-LIPID-A_KDO2-LIPID-A): H+ [outside] + kdo2-lipid a [outside] = H+ [inside] + kdo2-lipid a [inside]
